Organisms with evidence: Arabidopsis thaliana col, Escherichia coli K-12 substr. MG1655
Source: MetaCyc

Reactions in order:
1. 2 superoxide + 2 H+ => hydrogen peroxide + oxygen (EC 1.15.1.1)
   enzyme: superoxide dismutase [Homo sapiens], encoded by SOD1 (P00441); located in cytoplasm
   enzyme: superoxide dismutase [Homo sapiens], encoded by SOD2 (P04179); located in mitochondrion
   enzyme: superoxide dismutase [Arabidopsis thaliana], encoded by FSD2 (At5g51100), FSD1, CSD2; located in chloroplast
   enzyme: superoxide dismutase, gene not recorded (protein superoxide dismutase (Fe))
   enzyme: superoxide dismutase [Escherichia coli], encoded by sodC (b1646); cofactors: Cu2+; inhibited by diethyldithiocarbamate, cyanide; located in periplasm (sensu Gram-negative Bacteria)
   enzyme: superoxide dismutase [Homo sapiens], encoded by SOD3 (P08294); located in extracellular space
   enzyme: superoxide dismutase [Arabidopsis thaliana], encoded by CSD1 (At1g08830); located in cytosol
   enzyme: superoxide dismutase [Escherichia coli], encoded by sodB (b1656); cofactors: Fe3+; inhibited by hydrogen peroxide, azide; located in cytosol
   enzyme: superoxide dismutase [Burkholderia sp. AK-5], encoded by AB518002 (D3KVM5); inhibited by azide, cyanide, hydrogen peroxide, o-phenanthroline, Ni2+, Ag+
   enzyme: superoxide dismutase [Escherichia coli], encoded by sodA (b3908); cofactors: Mn2+; inhibited by azide; located in cytosol
   enzyme: superoxide dismutase [Arabidopsis thaliana], encoded by FSD3
   enzyme: superoxide dismutase [Arabidopsis thaliana], encoded by CSD3; located in peroxisome
   enzyme: superoxide dismutase [Arabidopsis thaliana], encoded by MSD1; located in mitochondrion
2. 2 hydrogen peroxide => 2 H2O + oxygen (EC 1.11.1.6, 1.11.1.21)
   enzyme: catalase [Escherichia coli], encoded by katG (b3942); cofactors: protoheme; located in cytosol
   enzyme: catalase [Arabidopsis thaliana], encoded by CAT2 (At4g35090), CAT1, CAT3
   enzyme: catalase [Escherichia coli], encoded by adeD (b3665); cofactors: Fe2+; located in cytosol
   enzyme: catalase [Mycobacterium tuberculosis], encoded by katG (Rv1908c); cofactors: heme b; located in inner membrane (sensu Actinobacteria), cytosol, cell wall (sensu Actinobacteria), extracellular space
   enzyme: catalase [Homo sapiens], encoded by CAT (P04040)
   enzyme: catalase, gene not recorded (protein CAT3 subunit)
   enzyme: catalase [Escherichia coli], encoded by katE (b1732); cofactors: heme d; inhibited by cyanide; located in cytosol
   enzyme: catalase [Candida boidinii], encoded by CTA1 (Q96VB8)

Genes (22): SOD1, SOD2, FSD2, sodC, SOD3, CSD1, sodB, AB518002, sodA, FSD1, FSD3, CSD2, CSD3, MSD1, katG, CAT2, adeD, CAT, katE, CTA1, CAT1, CAT3

The pathway described above is: superoxide radicals degradation

Identifier: DETOX1-PWY
Synonyms: removal of superoxide radicals
Pathway class: Reactive Oxygen Species Degradation
Part of: reactive oxygen species degradation
Expected taxonomic range: Eukaryota; Bacteria
References: PMID 11997379, 16126858, 8819328, 1731963, 7953568, 9765550, 9214587, 2263641, 12232134, 8668130

Summary:
General Background

All organisms living in an aerobic environment are exposed to reactive oxygen species (ROS) that are formed through metabolic processes and various environmental stresses such as drought, air pollutants, UV light and high light intensities, chilling temperatures and external chemicals [PMID 11997379]. For example, active oxygen species are produced during the β-oxidation of fatty acids or as a result of photorespiration in photosynthetic organisms [PMID 8819328]. ROS such as superoxide and hydroxyl radicals as well as hydrogen peroxide can cause significant damage to proteins, nucleic acids and cell organelles.

Most of the aerobic organisms have developed defense systems to face oxidative stress and to scavenge oxidative radicals in the form of enzymes that can detoxify ROS, such as superoxide dismutase (SOD) and hydroperoxidase (CAT) [Beyer87]. For example, Arabidopsis thaliana, a member of the mustard family (oilseed plants), stores energy reserves preliminary as lipids that undergo β-oxidation during germination. The hydrogen peroxide that is produced during this metabolic process is detoxified by catalase. Another form of ROS, superoxide radicals, are by-products of aerobic electron transfer chains, and are disposed of by the action of superoxide dismutase. Since ROS can be found in any compartment of the eukaryotic cell, organisms have developed small gene families encoding for several SOD and CAT enzymes that operate in the various cell compartments [PMID 9765550, 9214587].

About This Pathway

SODs represent the first line of defense against ROS, converting superoxide radicals to hydrogen peroxide and water. SODs are differentiated with regard to their metal cofactor. There are iron-dependent, manganese-dependent and copper/zinc-dependent SODs, which differ not only in their metal cofactor but also in their subcellular location. In plants, FeSODs are located in chloroplasts and are regarded the most ancient SOD group. MnSODs are found in the mitochondrion and the peroxisome and are structurally very similar to FeSODs. The last group, the Cu-ZnSODs operates in chloroplasts, the cytosol and even the extracellular space. They are structurally very different from the other two SOD groups because of the different electrical properties of copper in comparison to iron or manganese, which resulted in a major structural change in the protein [PMID 11997379].

To date seven SODs have been identified in Arabidopsis thaliana, three of them iron-dependent, three having copper as metal cofactor and one manganese-dependent SOD [PMID 1731963, 2263641, 9765550]. It has been demonstrated that a copper-chaperone (AtCCS, At1g12520) is crucial for the activation of all three Cu/Zn-dependent SODs in this organism. The SOD holoenzyme usually constitutes either a homodimer or a homotetramer. However, the exact composition of the SODs in Arabidopsis is currently not known and remains to be verified (here displayed as polypeptides).

Catalase is second in the defense line against active oxygen, converting hydrogen peroxide into water and oxygen. Three genes encoding subunits of catalase and at least 6 catalase isoenzymes have been identified in Arabidopsis so far [PMID 12232134, 9214587, 8819328, 8668130]. Besides their implication in detoxifying ROS, catalases are thought to play a role in the signal transduction pathway in plants leading to the development of SAR (systemic aquired resistance) [PMID 7953568]. The functional protein of catalase is a tetramer but the question whether it exists as homo- or heterotetramer of different subunits remains to be investigated.
